A KEGG ortholog group

## Functional classification
* KEGG Orthology (KO) > Brite Hierarchies > Protein families: genetic information processing > DNA replication proteins
* KEGG Orthology (KO) > Brite Hierarchies > Protein families: genetic information processing > DNA repair and recombination proteins
* DNA replication proteins > Eukaryotic type > DNA Replication Elongation Factors > Other elongation factors
* DNA repair and recombination proteins > Eukaryotic type > Other factors with a suspected DNA repair function > Nucleases

This ortholog is DNA annealing helicase and endonuclease ZRANB3.
KEGG ortholog K25861
Symbol: ZRANB3
EC: 5.6.2.-, 3.1.-.-

## Genes in model organisms
* Homo sapiens (human): ZRANB3
* Mus musculus (house mouse): Zranb3
* Arabidopsis thaliana (thale cress): AT5G07810
* Rattus norvegicus (rat): Zranb3
* Danio rerio (zebrafish): zranb3
* Oryza sativa japonica (Japanese rice): 4343803

## Cross-references
* GO: 0036310

## References
* Weston R et al. ZRANB3 is a structure-specific ATP-dependent endonuclease involved in replication stress response. Genes Dev 26:1558-72 (2012) doi:10.1101/gad.193516.112
